Regulator: POU2AF1
Type: protein
Organism: Homo sapiens
Identifier: Q16633
Protein name: POU domain class 2-associating factor 1

Targets:
- POU2AF1 up-regulates POU2F1 by binding. PMID 12727885
- POU2AF1 up-regulates POU2F2 by binding. PMID 8654375